Curated chemical-gene interactions, Comparative Toxicogenomics Database
Organism: Rattus norvegicus

Interactions in context:
- the compound binds to and results in decreased activity of GSTA1 protein (PMID 10681528)

Compound: GS-Succ-BP (MeSH C115992)
